Microautophagy
Rostock disease maps (immune cells, liver, lysosome). Organism: Homo sapiens.

Reactions and influences:
1. unwanted protein [Hepatocyte] => unwanted protein {ubiquitinated} [Hepatocyte] (PMID 22361144, 31416855)
2. unwanted protein {ubiquitinated} [Hepatocyte] + escrt-0 (HPSE:HGS) [Hepatocyte] => escrt-0 (HPSE:HGS:unwanted protein {ubiquitinated}) [Hepatocyte] (association; PMID 22361144, 31416855)
3. escrt-0 (HPSE:HGS:unwanted protein {ubiquitinated}) [Hepatocyte] + pi3p [Late endosome lumen] => escrt-0 (HPSE:unwanted protein {ubiquitinated}:HGS:PI3P) [Late endosome lumen] (association; PMID 22361144, 31416855)
4. escrt-0 (HPSE:unwanted protein {ubiquitinated}:HGS:PI3P) [Late endosome lumen] + escrt-i (TSG101:VPS37A:MVB12:VPS28) [Hepatocyte] => escrt-0:escrt-i (HPSE:MVB12:VPS37A:VPS28:unwanted protein {ubiquitinated}:HGS:TSG101:PI3P) [Late endosome lumen] (association; PMID 31416855, 22361144)
5. escrt-0:escrt-i (HPSE:MVB12:VPS37A:VPS28:unwanted protein {ubiquitinated}:HGS:TSG101:PI3P) [Late endosome lumen] + escrt-ii (VPS36:SNF8:2xVPS25) [Hepatocyte] => escrt-0:escrt-i:escrt-ii (HPSE:MVB12:VPS37A:unwanted protein {ubiquitinated}:2xVPS25:SNF8:VPS36:VPS28:HGS:TSG101:PI3P) [Late endosome lumen] (association; PMID 31416855, 22361144)
6. CHMP6 [Hepatocyte] => CHMP6 [Hepatocyte] (catalysed by escrt-0:escrt-i:escrt-ii (HPSE:MVB12:VPS37A:unwanted protein {ubiquitinated}:2xVPS25:SNF8:VPS36:VPS28:HGS:TSG101:PI3P) [Late endosome lumen]; PMID 31416855, 22361144)
7. escrt-0:escrt-i:escrt-ii (HPSE:MVB12:VPS37A:unwanted protein {ubiquitinated}:2xVPS25:SNF8:VPS36:VPS28:HGS:TSG101:PI3P) [Late endosome lumen] + escrt-iii (3xCHMP4(A-C):CHMP6 (CHMP4B:CHMP4A:CHMP4C:CHMP6 {active}):CHMP3:CHMP2A:CHMP2B:CHMP1A:CHMP1B:IST1) [Late endosome lumen] => escrt-0:escrt-i:escrt-ii:escrt-iii (VPS36:VPS28:HGS:TSG101:PI3P:HPSE:MVB12:VPS37A:SNF8:CHMP3:CHMP2B:CHMP1A:CHMP1B:IST1:unwanted protein {ubiquitinated}:3xCHMP4(A-C):CHMP6:VPS25 (2xVPS25:CHMP6 {active}:CHMP4B:CHMP4A:CHMP4C)) [Late endosome lumen] (association; PMID 22361144, 31416855)
8. CHMP4A [Hepatocyte] + CHMP4C [Hepatocyte] + CHMP4B [Hepatocyte] + CHMP6 [Hepatocyte] => 3xchmp4(a-c):chmp6 (CHMP4B:CHMP4A:CHMP4C:CHMP6 {active}) [Hepatocyte] (association; PMID 31416855, 22361144)
9. 3xchmp4(a-c):chmp6 (CHMP4B:CHMP4A:CHMP4C:CHMP6 {active}) [Hepatocyte] + CHMP3 [Hepatocyte] => 3xCHMP4(A-C):CHMP6 (CHMP4B:CHMP4A:CHMP4C:CHMP6 {active}):CHMP3 [Late endosome lumen] (association; PMID 31416855, 22361144)
10. 3xCHMP4(A-C):CHMP6 (CHMP4B:CHMP4A:CHMP4C:CHMP6 {active}):CHMP3 [Late endosome lumen] + CHMP2B [Hepatocyte] + CHMP2A [Hepatocyte] => chmp4(a-c):chmp6:chmp3:chmp2(a-b) (CHMP3:3xCHMP4(A-C):CHMP6 (CHMP4B:CHMP4A:CHMP4C:CHMP6 {active}):CHMP2A:CHMP2B) [Late endosome lumen] (association; PMID 31416855, 22361144)
11. chmp4(a-c):chmp6:chmp3:chmp2(a-b) (CHMP3:3xCHMP4(A-C):CHMP6 (CHMP4B:CHMP4A:CHMP4C:CHMP6 {active}):CHMP2A:CHMP2B) [Late endosome lumen] + IST1 [Hepatocyte] + CHMP1B [Hepatocyte] + CHMP1A [Hepatocyte] => escrt-iii (3xCHMP4(A-C):CHMP6 (CHMP4B:CHMP4A:CHMP4C:CHMP6 {active}):CHMP3:CHMP2A:CHMP2B:CHMP1A:CHMP1B:IST1) [Late endosome lumen] (association; PMID 31416855, 22361144)
12. VPS4A [Hepatocyte] + escrt-0:escrt-i:escrt-ii:escrt-iii (VPS36:VPS28:HGS:TSG101:PI3P:HPSE:MVB12:VPS37A:SNF8:CHMP3:CHMP2B:CHMP1A:CHMP1B:IST1:unwanted protein {ubiquitinated}:3xCHMP4(A-C):CHMP6:VPS25 (2xVPS25:CHMP6 {active}:CHMP4B:CHMP4A:CHMP4C)) [Late endosome lumen] => escrt complexes (VPS4A:ESCRT 0-3:unwanted protein {ubiquitinated}) [Late endosome lumen] (association; PMID 31416855, 22361144)
13. escrt complexes (unwanted protein {ubiquitinated}:ESCRT 0-3:VPS4A:VTA1) [Late endosome lumen] => escrt 0-3 [Hepatocyte] + unwanted protein {ubiquitinated} + VPS4A [Hepatocyte] + VTA1 [Hepatocyte] (dissociation; PMID 31416855, 22361144)
14. VTA1 [Hepatocyte] + VPS4A => VPS4A:VTA1 (association; PMID 31416855, 22361144)
15. late endosome with unwanted protein (unwanted protein {ubiquitinated}) [Late endosome lumen] => Microautophagy [Lysosome] (transport; requires RAP7A [Late endosome lumen]; PMID 31416855, 22361144)

Genes: TSG101, VPS37A, VPS36, SNF8, VPS25, VPS28, HPSE, HGS, CHMP3, CHMP4B, CHMP4A, CHMP4C, CHMP6, CHMP2A, CHMP2B, CHMP1A, CHMP1B, IST1, VPS4A, VTA1

Small molecules and drugs: PI3P, pi3p

Outcomes and processes: Microautophagy